Relations of Homo sapiens FAM86C2P in Comparative Toxicogenomics Database, through Pathway Commons

FAM86C2P is affected by 17beta-estradiol [PMID 31614463]; cisplatin [PMID 27392435]; cylindrospermopsin [PMID 24921660]; perfluorononanoic acid [PMID 32588087]; sunitinib [PMID 31533062].